MNXR164160: deoxyribodipyrimidine photo-lyase

Reaction: 2 a 2'-deoxycytidine in DNA (MNXM1089725) = hnu (MNXM517) + a dimer of non-adjacent 2'-deoxycytidines in DNA (MNXM743870)
Not balanced or not checked.
EC numbers: 4.1.99.3 (deoxyribodipyrimidine photo-lyase)

The same reaction in each source database:
- MetaCyc RXN-19026: a dimer of non-adjacent 2'-deoxycytidines in DNA + hν => 2 a 2'-deoxycytidine in DNA
